Caption: The Glycolysis and Gluconeogenesis pathway of human (left) and C.parvum (right). The host gene expression response was indicated for each gene in the pathway. Each rectangle, standing for a enzyme in the pathway, is divided into five parts that represent five infection time points: 6, 12, 24, 48, 72hr after infection. Red color indicates an up-regulation of this enzyme at the corresponding time point, and blue indicates a down-regulation. The green background boxes indicate the ortholog genes shared by human host cell and C.parvum.
Paper: Revealing parasite influence in metabolic pathways in Apicomplexa infected patients. Tao Xu, et al. BMC Bioinformatics. 2010;11(Suppl 11):S13-S13. PMC3024860, F4
Pathway figure: The Glycolysis and Gluconeogenesis pathway of human (left) and C.parvum (right)
